Reactions of EC class 3.2.1 outside named pathways (BKMS-react) (part 5 of 5)

- capsular-polysaccharide endo-1,3-alpha-galactosidase (EC 3.2.1.87): [D-Gal-(1-3)(D-GlcUA-(1-2))-alpha-D-Man-(1-3)-alpha-D-Gal]n + H2O = D-Gal-(1-3)(D-GlcUA-(1-2))-alpha-D-Man-(1-3)-alpha-D-Gal
   note: natural substrates, generic, polymer
   ids: BRENDA BS94738
- protein-glucosylgalactosylhydroxylysine glucosidase (EC 3.2.1.107): [collagen]-(5R)-5-O-[alpha-D-glucosyl-(1->2)-beta-D-galactosyl]-5-hydroxy-L-lysine + H2O = D-glucose + [collagen]-(5R)-5-O-(beta-D-galactosyl)-5-hydroxy-L-lysine
   note: natural substrates
   ids: BRENDA BR22655
- mannosyl-oligosaccharide alpha-1,3-glucosidase (EC 3.2.1.207): Glc2Man9GlcNAc2 + H2O = Man9GlcNAc2 + alpha-D-glucose
   note: natural substrates
   ids: BRENDA BS369788
- alpha-mannosidase (EC 3.2.1.24): Man5GlcNAc + 2 H2O = Man3GlcNAc + 2 alpha-D-mannopyranose
   note: natural substrates
   ids: BRENDA BS94091
- mannan endo-1,4-beta-mannosidase (EC 3.2.1.78): beta-galactomannan + H2O = mannobiose + mannotriose + mannotetraose
   note: natural substrates
   ids: BRENDA BS446198
- mannan endo-1,4-beta-mannosidase (EC 3.2.1.78): beta-glucomannan + H2O = mannobiose + mannotriose + mannotetraose
   note: natural substrates
   ids: BRENDA BS446199
- beta-agarase (EC 3.2.1.81); extracellular agarase (EC 3.2.1.B1): Gracilaria lemaneiformis + H2O = neoagarobiose + neoagarotetraose
   note: natural substrates, generic
   ids: BRENDA BS446279
- xylan 1,4-beta-xylosidase (EC 3.2.1.37): hemicellulose xylogalacturonan + H2O = hemicellulose xylogalacturonan + beta-D-xylose
   note: natural substrates
   ids: BRENDA BS380620
- xylan 1,3-beta-xylosidase (EC 3.2.1.72): (Xylbeta(1-3))x-y + H2O = beta-D-xylopyranose + (Xylbeta(1-3))z
   note: natural substrates, generic
   ids: BRENDA BR29505
- mannosyl-oligosaccharide 1,2-alpha-mannosidase (EC 3.2.1.113): Man6GlcNAc2-[protein] (isomer 6A1,2,3) + H2O = Man5GlcNAc2-[protein] + beta-D-mannopyranose
   note: natural substrates
   ids: BRENDA BR52943
- amylo-alpha-1,6-glucosidase (EC 3.2.1.33): 6-O-alpha-D-glucosyl cyclomaltoheptaose + H2O = D-glucose + cyclomaltoheptaose
   note: natural substrates
   ids: BRENDA BR19212
- endo-1,4-beta-xylanase (EC 3.2.1.8): beta-1,4-xylan + H2O = xylo-oligosaccharides
   note: natural substrates, polymer
   ids: BRENDA BS410755
- xyloglucan-specific endo-beta-1,4-glucanase (EC 3.2.1.151): xyloglucan + H2O = xyloglucooligosaccharides
   note: natural substrates, generic, polymer
   ids: BRENDA BS449026
- ipecoside beta-D-glucosidase (EC 3.2.1.B16): ipecoside + H2O = ipecoside aglycone + D-glucose
   note: natural substrates
   ids: BRENDA BR49909
- alpha-mannosidase (EC 3.2.1.24): GDP-mannosylpyranose + H2O = alpha-D-mannopyranose + GDP
   note: natural substrates
   ids: BRENDA BS369758
- alpha-glucosidase (EC 3.2.1.20): 4-nitrophenyl D-glucopyranoside + H2O = 4-nitrophenol + alpha-glucopyranose
   note: natural substrates
   ids: BRENDA BS446065
- endoplasmic reticulum Man8GlcNAc2 1,2-alpha-mannosidase (EC 3.2.1.210): Man8GlcNAc2-[carboxypeptidase Y-transmembrane-Leu2] + H2O = Man7GlcNAc2-[carboxypeptidase Y-transmembrane-Leu2] + D-mannopyranose
   note: natural substrates, generic
   ids: BRENDA BS448745
- endoplasmic reticulum Man8GlcNAc2 1,2-alpha-mannosidase (EC 3.2.1.210): Man8GlcNAc2-[carboxypeptidase Y] + H2O = Man7GlcNAc2-[carboxypeptidase Y] + D-mannopyranose
   note: natural substrates, generic
   ids: BRENDA BS448746
- alpha-L-fucosidase (EC 3.2.1.51): Fuc-alpha-(1-2)-Gal-beta-(1-3)-[Fuc-alpha-(1-4)]-GlcNAc-beta-(1-3)-Gal-beta-(1-4)-Glc + H2O = Gal-beta-(1-3)-[Fuc-alpha-(1-4)]-GlcNAc-beta-(1-3)-Gal-beta-(1-4)-Glc + alpha-L-fucose
   note: natural substrates
   ids: BRENDA BS139989
- alpha-L-fucosidase (EC 3.2.1.51): Fuc-alpha-(1-2)-Gal-beta-(1-3)-GlcNAc-beta-(1-4)-Glc + H2O = Gal-beta-(1-3)-GlcNAc-beta-(1-4)-Glc + alpha-L-fucose
   note: natural substrates
   ids: BRENDA BS139981
- alpha-L-fucosidase (EC 3.2.1.51): Fuc-alpha-(1-2)-Gal-beta-(1-4)-[Fuc-alpha-(1-3)]-GlcNAc-beta-(1-3)-Gal-beta-(1-4)-Glc + H2O = Gal-beta-(1-4)-[Fuc-alpha-(1-3)]-GlcNAc-beta-(1-3)-Gal-beta-(1-4)-Glc + alpha-L-fucose
   note: natural substrates
   ids: BRENDA BS139990
- beta-primeverosidase (EC 3.2.1.149): geranyl 6-O-alpha-L-arabinofuranosyl-beta-D-glucopyranoside + H2O = geraniol + 6-O-alpha-L-arabinofuranosyl-beta-D-glucopyranoside
   note: natural substrates
   ids: BRENDA BS189652
- cellulose 1,4-beta-cellobiosidase (reducing end) (EC 3.2.1.176): cellulose + H2O = alpha-cellobiose + beta-cellobiose
   note: natural substrates, generic
   ids: BRENDA BS415606
- cellulose 1,4-beta-cellobiosidase (reducing end) (EC 3.2.1.176); glucan endo-1,3-beta-D-glucosidase (EC 3.2.1.39); cellulase (EC 3.2.1.4); cellulose 1,4-beta-cellobiosidase (non-reducing end) (EC 3.2.1.91): 2 cellohexaose + 2 H2O = 2 cellotriose + cellotetraose + cellobiose
   note: natural substrates
   ids: BRENDA BR36957
- beta-glucosidase (EC 3.2.1.21): 3-O-beta-cellobiosyl-D-glucose + H2O = beta-D-glucose + D-cellobiose
   note: natural substrates
   ids: BRENDA BS370077
- oligosaccharide reducing-end xylanase (EC 3.2.1.156): 1-O-fluoro-4-O-alpha-D-xylopyranosyl-beta-D-xylopyranose + H2O = alpha-D-xylopyranose + 1-O-fluoro-beta-D-xylopyranose
   note: natural substrates
   ids: BRENDA BS410679
- cellulose 1,4-beta-cellobiosidase (reducing end) (EC 3.2.1.176): phosphoric acid swollen cellulose + H2O = cellobiose
   note: natural substrates
   ids: BRENDA BS431102
- alpha-galactosidase (EC 3.2.1.22): stachyose + H2O = 2 D-galactose + sucrose
   note: natural substrates
   ids: BRENDA BS446354
- alpha-galactosidase (EC 3.2.1.22): stachyose + 2 H2O = 2 alpha-D-galactose + sucrose
   note: natural substrates
   ids: BRENDA BS371168
- malto-alpha-amylase (reducing end) (EC 3.2.1.B8): pullulan + H2O = panose + D-glucose
   note: natural substrates, generic
   ids: BRENDA BS410971
- isopullulanase (EC 3.2.1.57): pullulan + H2O = isopanose + (Glc)4
   note: natural substrates, generic
   ids: BRENDA BS94466
- isopullulanase (EC 3.2.1.57): pullulan + H2O = isopanose + (Glc)6
   note: natural substrates, generic
   ids: BRENDA BS94467
- beta-N-acetylhexosaminidase (EC 3.2.1.52); mannosyl-glycoprotein endo-beta-N-acetylglucosaminidase (EC 3.2.1.96): N-acetyl-beta-D-hexosaminides + H2O = N-acetyl-D-hexosamines
   note: natural substrates, generic
   ids: BRENDA BS370195
- dextranase (EC 3.2.1.11): dextran + H2O = isomaltose + isomaltotriose + D-glucose + low molecular-mass polysaccharides
   note: natural substrates, generic, polymer
   ids: BRENDA BS446231
- dextranase (EC 3.2.1.11): dextran + H2O = oligosaccharides
   note: natural substrates, generic, polymer
   ids: BRENDA BS93965
- dextranase (EC 3.2.1.11): dextran + H2O = fragments of dextran
   note: natural substrates, generic, polymer, protein
   ids: BRENDA BS370929
- glucan 1,4-alpha-maltohexaosidase (EC 3.2.1.98): starch + H2O = maltohexaose + maltotetrose + maltotriose + maltose
   note: natural substrates, generic
   ids: BRENDA BS431199
- alpha-amylase (EC 3.2.1.1): starch + H2O = maltose + maltotriose + maltotetraose
   note: natural substrates, generic
   ids: BRENDA BS446357
- alpha-amylase (EC 3.2.1.1): soluble potato starch + H2O = maltotriose + maltose + maltotetraose
   note: natural substrates, generic
   ids: BRENDA BS407384
- alpha-amylase (EC 3.2.1.1): starch + H2O = maltotriose + maltohexaose + maltoheptaose + maltose
   note: natural substrates, generic
   ids: BRENDA BS371174
- alpha-amylase (EC 3.2.1.1); pullulanase (EC 3.2.1.41): starch + H2O = maltose + maltotriose
   note: natural substrates, generic
   ids: BRENDA BS371173
- alpha-amylase (EC 3.2.1.1); glucan 1,4-alpha-maltohydrolase (EC 3.2.1.133): amylopectin + H2O = maltose + maltotriose
   note: natural substrates, polymer
   ids: BRENDA BS372380
- alpha-amylase (EC 3.2.1.1): maltopentaose + H2O = malto-oligomers + maltose
   note: natural substrates, polymer
   ids: BRENDA BS380649
- glucan 1,4-alpha-maltohydrolase (EC 3.2.1.133): (Glcalpha(1-4))n + H2O = (Glcalpha(1-4))n-2 + alpha-maltose
   note: natural substrates, generic, polymer
   ids: BRENDA BR48197
- ginsenosidase type II (EC 3.2.1.B23): ginsenoside C-O + H2O = ginsenoside F2 + L-arabinopyranose
   note: natural substrates
   ids: BRENDA BS448603
- gellan tetrasaccharide unsaturated glucuronosyl hydrolase (EC 3.2.1.179): beta-D-4-deoxy-DELTA4,5-GlcAp-(1->4)-beta-D-Glcp-(1->4)-alpha-L-Rhap-(1->3)-beta-D-Glcp + H2O = 4-deoxy-L-threo-5-hexosulose-uronate + beta-D-Glcp-(1->4)-alpha-L-Rhap-(1->3)-beta-D-Glcp
   note: natural substrates, generic
   ids: BRENDA BS410759
- beta-glucuronidase (EC 3.2.1.31): curcumin-beta-D-glucuronide + H2O = curcumin + beta-D-glucuronic acid
   note: natural substrates
   ids: BRENDA BS446216
- alpha-amylase (EC 3.2.1.1); glucan 1,4-alpha-maltohydrolase (EC 3.2.1.133); beta-amylase (EC 3.2.1.2); cyclomaltodextrinase (EC 3.2.1.54); maltose-forming alpha-amylase (EC 3.2.1.B36): maltotetraose + H2O = 2 maltose
   note: natural substrates
   ids: BRENDA BS94432
- alpha-amylase (EC 3.2.1.1): maltohexaose + H2O = 3 maltose
   note: natural substrates
   ids: BRENDA BS407271
- protein-glucosylgalactosylhydroxylysine glucosidase (EC 3.2.1.107); alpha-glucosidase (EC 3.2.1.20); mannosyl-oligosaccharide alpha-1,3-glucosidase (EC 3.2.1.207); beta-glucosidase (EC 3.2.1.21); alpha-galactosidase (EC 3.2.1.22); alpha,alpha-trehalase (EC 3.2.1.28); sucrose alpha-glucosidase (EC 3.2.1.48): 4-O-alpha-D-glucopyranosyl-D-glucose = alpha-D-glucose + D-glucose
   note: natural substrates
   ids: BRENDA BS370052
- glucan 1,4-alpha-glucosidase (EC 3.2.1.3): maltose + H2O = beta-D-glucose + D-glucose
   note: natural substrates
   ids: BRENDA BS371035
- exo-acting protein-alpha-N-acetylgalactosaminidase (EC 3.2.1.217): a [protein]-N-acetyl-alpha-D-galactosalaminyl-(L-serine/L-threonine) + H2O = a [protein]-(L-serine/L-threonine) + N-acetyl-D-galactosamine
   note: natural substrates
   ids: BRENDA BR53434
- fructan beta-(2,1)-fructosidase (EC 3.2.1.153): 1,1,1,1-kestohexaose + H2O = 1,1,1-kestopentaose + beta-D-fructofuranose
   note: natural substrates
   ids: BRENDA BR48635
- beta-apiosyl-beta-glucosidase (EC 3.2.1.161): 7-[beta-D-apiofuranosyl-(1->6)-beta-D-glucopyranosyloxy]isoflavonoid + H2O = a 7-hydroxyisoflavonoid + beta-D-apiofuranosyl-(1->6)-D-glucose
   note: natural substrates, generic
   ids: BRENDA BR48686
- ginsenosidase type II (EC 3.2.1.B23): ginsenoside Mc1 + H2O = ginsenoside F2 + L-arabinofuranose
   note: natural substrates
   ids: BRENDA BS448611
- alpha-L-rhamnosidase (EC 3.2.1.40): gypenoside-5 + H2O = ginsenoside Rd + alpha-L-rhamnose
   note: natural substrates
   ids: BRENDA BS380619
- baicalin-beta-D-glucuronidase (EC 3.2.1.167): baicalin + H2O = baicalein + beta-D-glucuronic acid
   note: natural substrates
   ids: BRENDA BS380563
- arabinogalactan endo-beta-1,4-galactanase (EC 3.2.1.89): beta-1,4-galactan + H2O = galactobiose + galactotriose
   note: natural substrates, polymer
   ids: BRENDA BS380564
- blood-group-substance endo-1,4-beta-galactosidase (EC 3.2.1.102): GalNAcalpha1-3(Fucalpha1-2)Galbeta1-4GlcNAcbeta1-3Galbeta1-4Glc-R + H2O = GalNAcalpha1-3(Fucalpha1-2)Galbeta + GlcNAcbeta1-3Galbeta1-4Glc-R
   note: natural substrates, generic
   ids: BRENDA BR22652
- endogalactosaminidase (EC 3.2.1.109): (2-amino-2-deoxy-alpha-D-galactopyranosyl-(1-4))n-2-amino-2-deoxy-alpha-D-galactopyranose + H2O = (2-amino-2-deoxy-alpha-D-galactopyranosyl-(1-4))n-m-2-amino-2-deoxy-alpha-D-galactopyranose  + (2-amino-2-deoxy-alpha-D-galactopyranosyl-(1-4))m-2-amino-2-deoxy-alpha-D-galactopyranose
   note: natural substrates, polymer
   ids: BRENDA BR15980
- dextranase (EC 3.2.1.11): dextran + H2O = dextran fragment 1 + dextran fragment 2
   note: natural substrates, polymer, protein
   ids: BRENDA BR15981
- 1,6-alpha-L-fucosidase (EC 3.2.1.127): Galbeta(1-4)GlcNACbeta(1-2)Manalpha(1-6)(GlcNAcbeta(1-4))(Galbeta(1-4)GlcNACbeta(1-2)Manalpha(1-3))Manbeta(1-4)GlcNAcbeta(1-4)(Fucalpha(1-6))GlcNAc + H2O = Galbeta(1-4)GlcNACbeta(1-2)Manalpha(1-6)(GlcNAcbeta(1-4))(Galbeta(1-4)GlcNACbeta(1-2)Manalpha(1-3))GlcNAcbeta(1-4)GlcNAc + alpha-L-fucose
   note: natural substrates
   ids: BRENDA BR48191
- endo-alpha-sialidase (EC 3.2.1.129): sialyl-alpha(2-8)sialyl-alpha(2-8)sialyl-alpha(2-8)sialic acid + H2O = 2 sialyl-alpha(2-8)sialic acid
   note: natural substrates
   ids: BRENDA BR48193
- xylan alpha-1,2-glucuronosidase (EC 3.2.1.131): (4O-Me)GlcAalpha(1-2)[(Xylbeta(1-3))n](Xylbeta(1-3)m) + H2O = Xylbeta(1-3)m+n + 4-O-methyl-alpha-D-glucuronic acid
   note: natural substrates, generic
   ids: BRENDA BR48195
- endo-1,3-beta-xylanase (EC 3.2.1.32): (Xylbeta(1-3))x + H2O = (Xylbeta(1-3))x-y + (Xylbeta(1-3))y
   note: natural substrates, generic
   ids: BRENDA BR15993
- chitosanase (EC 3.2.1.132): 2-(acetylamino)-2-deoxy-beta-D-glucopyranosyl-(1-4)-2-amino-2-deoxy-beta-D-glucopyranosyl-(1-4)-2-amino-2-deoxy-beta-D-glucopyranosyl-(1-4)-2-(acetylamino)-2-deoxy-beta-D-glucopyranosyl-(1-4)-2-amino-2-deoxy-beta-D-glucopyranosyl-(1-4)-2-(acetylamino)-2-deoxy-beta-D-glucopyranosyl-(1-4)-2-(acetylamino)-2-deoxy-beta-D-glucopyranosyl-(1-4)-2-amino-2-deoxy-beta-D-glucopyranosyl-(1-4)-2-amino-2-deoxy-beta-D-glucopyranosyl-(1-4)-2-(acetylamino)-2-deoxy-beta-D-glucopyranosyl-(1-4)-2-amino-2-deoxy-beta-D-glucopyranosyl-(1-4)-2-(acetylamino)-2-deoxy-beta-D-glucopyranose + H2O = 2-(acetylamino)-2-deoxy-beta-D-glucopyranosyl-(1-4)-2-amino-2-deoxy-beta-D-glucopyranosyl-(1-4)-2-amino-2-deoxy-beta-D-glucopyranosyl-(1-4)-2-(acetylamino)-2-deoxy-beta-D-glucopyranosyl-(1-4)-2-amino-2-deoxy-beta-D-glucopyranosyl-(1-4)-2-(acetylamino)-2-deoxy-beta-D-glucopyranosyl-(1-4)-2-(acetylamino)-2-deoxy-beta-D-glucopyranosyl-(1-4)-2-amino-2-deoxy-beta-D-glucopyranose + 2-amino-2-deoxy-beta-D-glucopyranosyl-(1-4)-2-(acetylamino)-2-deoxy-beta-D-glucopyranosyl-(1-4)-2-amino-2-deoxy-beta-D-glucopyranosyl-(1-4)-2-(acetylamino)-2-deoxy-beta-D-glucopyranose
   note: natural substrates
   ids: BRENDA BR48196
- glucuronoarabinoxylan endo-1,4-beta-xylanase (EC 3.2.1.136): alpha-D-glucopyranuronosyl-(1-2)-[alpha-D-glucopyranuronosyl-(1-2)-[beta-D-xylopyranosyl-(1-4)-beta-D-xylopyranosyl-(1-4)-beta-D-xylopyranosyl-(1-4)]-beta-D-xylopyranosyl-(1-4)-beta-D-xylopyranosyl-(1-4)-beta-D-xylopyranosyl-(1-4)-beta-D-xylopyranosyl-(1-4)-beta-D-xylopyranosyl-(1-4)]-beta-D-xylopyranosyl-(1-4)-beta-D-xylopyranosyl-(1-4)-beta-D-xylopyranosyl-(1-4)-beta-D-xylopyranose + H2O = 4-O-beta-D-xylopyranosyl-beta-D-xylopyranose + alpha-D-glucopyranuronosyl-(1-2)-[alpha-D-glucopyranuronosyl-(1-2)-[beta-D-xylopyranosyl-(1-4)-beta-D-xylopyranosyl-(1-4)-beta-D-xylopyranosyl-(1-4)]-beta-D-xylopyranosyl-(1-4)-beta-D-xylopyranosyl-(1-4)-beta--D-xylopyranosyl-(1-4)-beta-D-xylopyranosyl-(1-4)-beta-D-xylopyranosyl-(1-4)]-beta-D-xylopyranosyl-(1-4)-beta-D-xylopyranose
   note: natural substrates
   ids: BRENDA BR48200
- branched-dextran exo-1,2-alpha-glucosidase (EC 3.2.1.115): Glcalpha(1-6)Glcalpha(1-6)[Glcalpha(1-2)]Glcalpha(1-6)Glcalpha(1-6)Glcalpha(1-6)Glcalpha(1-6) + H2O = Glcalpha(1-6)Glcalpha(1-6)Glcalpha(1-6)Glcalpha(1-6)Glcalpha(1-6)Glcalpha(1-6) + alpha-D-glucopyranose
   note: natural substrates
   ids: BRENDA BR48180
- oligoxyloglucan beta-glycosidase (EC 3.2.1.120): R1-Glcbeta(1-4)Glcbeta[Xylbeta(1-6)Glcbeta(1-4)](1-4)Glcbeta(1-4)Glcbeta(1-4)-R2 + H2O = R1-Glcbeta(1-4)Glcbeta(1-4)Glcbeta(1-4)Glcbeta(1-4)-R2 + 6-O-beta-D-xylopyranosyl-beta-D-glucopyranose
   note: natural substrates, generic
   ids: BRENDA BR48185
- polymannuronate hydrolase (EC 3.2.1.121): R1-(ManAbeta(1-4))7-R2 + H2O = R1-(ManAbeta(1-4))5 + (ManAbeta(1-4))2-R2
   note: natural substrates, generic
   ids: BRENDA BR48186
- keratan-sulfate endo-1,4-beta-galactosidase (EC 3.2.1.103): (Galbeta(1-4)GlcNAcbeta(1-3))n + H2O = (Galbeta(1-4)GlcNAcbeta(1-3))n-m + (Galbeta(1-4)GlcNAcbeta(1-3))m
   note: natural substrates, generic, polymer
   ids: BRENDA BR22653
- oligoxyloglucan reducing-end-specific cellobiohydrolase (EC 3.2.1.150): alpha-D-xylopyranosyl-(1-6)-[alpha-D-xylopyranosyl-(1-6)-[alpha-D-xylopyranosyl-(1-6)-beta-D-glucopyranosyl-(1-4)]-beta-D-glucopyranosyl-(1-4)]-beta-D-glucopyranosyl-(1-3)-beta-D-glucopyranose + H2O = alpha-D-xylopyranosyl-(1-6)-[alpha-D-xylopyranosyl-(1-6)-beta-D-glucopyranosyl-(1-4)]-beta-D-glucopyranose + alpha-D-xylopyranosyl-(1-6)-beta-D-glucopyranosyl-(1-3)-beta-D-glucopyranose
   note: natural substrates
   ids: BRENDA BR48202
- mannosylglycoprotein endo-beta-mannosidase (EC 3.2.1.152): Man-alpha-(1-6)Man-beta-(1-4)GlcNAc-beta-(1-4)GlcNAc-R + H2O = Man-alpha-(1-6)Man + GlcNAc-beta-(1-4)GlcNAc-R
   note: natural substrates, generic
   ids: BRENDA BR48578
- fructan beta-(2,6)-fructosidase (EC 3.2.1.154): 6G,6,6-kestopentaose + H2O = 6G,6-kestotetraose + beta-D-fructofuranose
   note: natural substrates
   ids: BRENDA BR48636
- alpha-agarase (EC 3.2.1.158): ((1-4)-3,6-anhydro-alpha-L-galactopyranosyl-(1-3)-beta-D-galactopyranose)n + H2O = ((1-4)-3,6-anhydro-alpha-L-galactopyranosyl-(1-3)-beta-D-galactopyranose)4 + ((1-4)-3,6-anhydro-alpha-L-galactopyranosyl-(1-3)-beta-D-galactopyranose)n-4
   note: natural substrates, generic, polymer
   ids: BRENDA BR48684
- alpha-neoagaro-oligosaccharide hydrolase (EC 3.2.1.159): neoagarohexaose + H2O = 3,6-anhydro-alpha-D-galactopyranose + beta-D-galactopyranosyl-(1-4)-3,6-anhydro-alpha-D-galactopyranosyl-(1-3)-beta-D-galactopyranosyl-(1-4)-3,6-anhydro-alpha-D-galactopyranosyl-(1-3)-beta-D-galactopyranose
   note: natural substrates
   ids: BRENDA BR48685
- beta-galactosidase (EC 3.2.1.23): beta-D-galactopyranosyl-(1-4)-beta-D-galactopyranosyl-(1-6)-beta-D-galactopyranosyl-(1-3)-beta-D-galactopyranose + 3 H2O = 4 beta-D-galactopyranose
   note: natural substrates
   ids: BRENDA BR19211
- inulinase (EC 3.2.1.7): (Frufbeta(2-1))n + H2O = (Frufbeta(2-1))n-m + (Frufbeta(2-1))m
   note: natural substrates, generic, polymer
   ids: BRENDA BR16023
- endo-1,4-beta-xylanase (EC 3.2.1.8): (Xylbeta(1-4))n + H2O = (Xylbeta(1-4))n-m + (Xylbeta(1-4))m
   note: natural substrates, generic, polymer
   ids: BRENDA BR19220
- pullulanase (EC 3.2.1.41): (Glcalpha(1-4)Glcalpha(1-4)Glcalpha(1-6))n + H2O = alpha-D-glucopyranosyl-(1-4)-alpha-D-glucopyranosyl-(1-4)-alpha-D-glucopyranose + (Glcalpha(1-4)Glcalpha(1-4)Glcalpha(1-6))n-1
   note: natural substrates, generic, polymer
   ids: BRENDA BR16000
- hyaluronoglucuronidase (EC 3.2.1.36): hyaluronic acid hexasaccharide + H2O = GlcAbeta(1-3)GlcNAcbeta(1-4)GlcA + GlcNAcbeta(1-4)GlcAbeta(1-3)GlcNAc
   note: natural substrates
   ids: BRENDA BR15995
- xylan 1,4-beta-xylosidase (EC 3.2.1.37): (Xylbeta(1-4))x + H2O = beta-D-xylopyranose + (Xylbeta(1-4))x-1
   note: natural substrates, generic
   ids: BRENDA BR15996
- 3-deoxy-2-octulosonidase (EC 3.2.1.124): (Rib-beta-(1-2)-Rib-beta-(1-7)-3-deoxymanno-2-octulosonyl-alpha-(2-2))n + H2O = beta-D-ribofuranosyl-(1-2)-beta-D-ribofuranosyl-(1-7)-3-deoxy-alpha-D-manno-oct-2-ulopyranonosyl-(2-2)-beta-D-ribofuranosyl-(1-2)-beta-D-ribofuranosyl-(1-7)-3-deoxy-alpha-D-manno-oct-2-ulopyranosonic acid + (Rib-beta-(1-2)-Rib-beta-(1-7)-3-deoxymanno-2-octulosonyl-alpha-(2-2))n-2
   note: natural substrates, generic, polymer
   ids: BRENDA BR48189
- beta-N-acetylgalactosaminidase (EC 3.2.1.53): (GalNAcbeta(1-4))n + H2O = (GalNAcbeta(1-4))n-1 + 2-(acetylamino)-2-deoxy-beta-D-galactopyranose
   note: natural substrates, generic, polymer
   ids: BRENDA BR16008
- mycodextranase (EC 3.2.1.61): nigerohexaose + H2O = nigerose + alpha-D-glucopyranosyl-1,3-alpha-D-glucopyranosyl-1,4-alpha-D-glucopyranosyl-1,3-D-glucose
   note: natural substrates
   ids: BRENDA BR16016
- 2,6-beta-fructan 6-levanbiohydrolase (EC 3.2.1.64): Glcpalpha(1-6)[Frufbeta(2-6)]6 + H2O = Glcpalpha(1-6)[Frufbeta(2-6)]4 + 6-O-beta-D-fructofuranosyl-beta-D-fructofuranose
   note: natural substrates
   ids: BRENDA BR16018
- levanase (EC 3.2.1.65): Glcpalpha(1-6)[Frufbeta(2-6)]n + H2O = Glcpalpha(1-6)[Frufbeta(2-6)]n-m + [Frufbeta(2-6)]m
   note: natural substrates, generic, polymer
   ids: BRENDA BR16019
- isoamylase (EC 3.2.1.68): alpha-Glcp-(1-3)-alpha-Glcp-(1-6)-[alpha-Glcp-(1-3)-alpha-Glcp-(1-6)-alpha-Glcp-(1-3)-alpha-Glcp-(1-3)]-alpha-Glcp-(1-3)-alpha-Glcp + 2 H2O = 2 alpha-Glcp-(1-3)-alpha-Glcp + alpha-Glcp-(1-3)-alpha-Glcp-(1-3)-alpha-Glcp-(1-3)-alpha-Glcp
   note: natural substrates
   ids: BRENDA BR16022
- glucan endo-1,2-beta-glucosidase (EC 3.2.1.71): (Glcbeta(1-2))n + H2O = (Glcbeta(1-2))n-m + (Glcbeta(1-2))m
   note: natural substrates, generic, polymer
   ids: BRENDA BR22670
- glucan endo-1,6-beta-glucosidase (EC 3.2.1.75): gentiononaose + 2 H2O = gentiobiose + gentiotriose + gentiotetraose
   note: natural substrates
   ids: BRENDA BR16025
- mannan 1,2-(1,3)-alpha-mannosidase (EC 3.2.1.77): Manalpha(1-6)[Manalpha(1-2)]Manalpha(1-6)Manalpha(1-6)Manalpha(1-6)[Manalpha(1-3)]Manalpha(1-6)Manalpha + 2 H2O = Manalpha(1-6)Manalpha(1-6)Manalpha(1-6)Manalpha(1-6)Manalpha(1-6)Manalpha + 2 alpha-D-mannopyranose
   note: natural substrates
   ids: BRENDA BR19219
- capsular-polysaccharide endo-1,3-alpha-galactosidase (EC 3.2.1.87): [Galalpha(1-3)(GlcAbeta(1-2))Manalpha(1-3)Galalpha(1-3)]n + H2O = [Galalpha(1-3)(GlcAbeta(1-2))Manalpha(1-3)Galalpha(1-3]n-1 + Galalpha(1-3)(GlcAbeta(1-2))Manalpha(1-3)Galalpha
   note: natural substrates, generic, polymer
   ids: BRENDA BR16030
- arabinogalactan endo-beta-1,4-galactanase (EC 3.2.1.89): Galbeta(1-6)Galbeta(1-4)(L-Arafalpha(1-3))Galbeta(1-4)Galbeta(1-4)(Galbeta(1-3)Galbeta(1-3)Galbeta + H2O = Galbeta(1-6)Galbeta + L-Arafalpha(1-3)Galbeta(1-4)Galbeta(1-4)(Galbeta(1-3)Galbeta(1-3)Galbeta
   note: natural substrates
   ids: BRENDA BR16032
- dextran 1,6-alpha-isomaltotriosidase (EC 3.2.1.95): (Glcalpha(1-6))n + H2O = (Glcalpha(1-6))n-3 + isomaltotriose
   note: natural substrates, generic, polymer
   ids: BRENDA BR22675
- xylan 1,3-beta-xylosidase (EC 3.2.1.72): beta-1,3-xylan + H2O = more
   note: natural substrates, generic, polymer
   ids: BRENDA BS189718
- cellulase (EC 3.2.1.4): cellulose + H2O = cellooligosaccharide
   note: natural substrates, generic, polymer
   ids: BRENDA BS370194
- beta-N-acetylhexosaminidase (EC 3.2.1.52): chitosan + H2O = N-acetyl-beta-D-glucosamine
   note: natural substrates, generic
   ids: BRENDA BS446208
- chitosanase (EC 3.2.1.132); chitinase (EC 3.2.1.14): chitosan + H2O = chitosan oligosaccharides
   note: natural substrates, generic, polymer
   ids: BRENDA BS259765
- chitosanase (EC 3.2.1.132): chitosan + H2O = chitosan oligomers
   note: natural substrates, generic, polymer
   ids: BRENDA BS430927
- glycoprotein endo-alpha-1,2-mannosidase (EC 3.2.1.130): GlcMan9GlcNAc + H2O = Man8GlcNAc + glucosyl alpha1,3-mannose
   note: natural substrates
   ids: BRENDA BS361225
- alpha-mannosidase (EC 3.2.1.24): Man8GlcNAc + 3 H2O = Man5GlcNAc + 3 alpha-D-mannopyranose
   note: natural substrates
   ids: BRENDA BS94059
- mannan exo-1,2-1,6-alpha-mannosidase (EC 3.2.1.137): Manalpha(1-6)[Manalpha(1-2)]Manalpha(1-6)Manalpha(1-6)Man + 4 H2O = 5 alpha-D-mannopyranose
   note: natural substrates
   ids: BRENDA BR48201
- alpha-mannosidase (EC 3.2.1.24): Man3GlcNAc2 + H2O = Man2GlcNAc2 + alpha-D-mannopyranose
   note: natural substrates
   ids: BRENDA BS94088
- mannosyl-oligosaccharide 1,2-alpha-mannosidase (EC 3.2.1.113); alpha-mannosidase (EC 3.2.1.24): Man8GlcNAc2 + 3 H2O = Man5GlcNAc2 + 3 D-mannose
   note: natural substrates
   ids: BRENDA BS380651
- endoplasmic reticulum Man9GlcNAc2 1,2-alpha-mannosidase (EC 3.2.1.209): Manalpha(1-2)Manalpha(1-2)Manalpha(1-3)[Manalpha(1-2)Manalpha(1-6)[Manalpha(1-3)]Manalpha(1-6)]Manbeta(1-4)GlcNAcbeta(1-4)GlcNAc + H2O = Manalpha(1-2)Manalpha(1-2)Manalpha(1-3)[Manalpha(1-6)[Manalpha(1-3)]Manalpha(1-6)]Manbeta(1-4)GlcNAcbeta(1-4)GlcNAc + D-mannose
   note: natural substrates
   ids: BRENDA BS402762
- alpha-mannosidase (EC 3.2.1.24): Man8GlcNAc2 + 3 H2O = Man5GlcNAc2 + 3 alpha-D-mannopyranose
   note: natural substrates
   ids: BRENDA BS94061
- exo-poly-alpha-digalacturonosidase (EC 3.2.1.82): pectin + H2O = digalacturonate
   note: natural substrates, polymer
   ids: BRENDA BS369787
- licheninase (EC 3.2.1.73): beta-1,3-1,4-glucan + H2O = 3-O-cellobiosyl-D-glucose + 3-O-cellotriosyl-D-glucose
   note: natural substrates, polymer
   ids: BRENDA BS429208
- beta-glucosidase (EC 3.2.1.21): cyanoglucosides + H2O = HCN + beta-D-glucose
   note: natural substrates, generic
   ids: BRENDA BS370076
- beta-glucosidase (EC 3.2.1.21): mandelonitrile-beta-D-glucopyranoside + H2O = mandelonitrile + beta-D-glucose
   note: natural substrates
   ids: BRENDA BS371038
- oleuropein beta-glucosidase (EC 3.2.1.206): oleuropein + H2O = aldehydic forms of oleuropein aglycone + beta-D-glucose
   note: natural substrates
   ids: BRENDA BS438415
- beta-glucosidase (EC 3.2.1.21): ginsenoside Rc + H2O = (3beta,5xi,6alpha,12beta,13xi)-3,6,12-trihydroxydammar-24-en-20-yl 6-O-beta-D-xylopyranosyl-beta-D-glucopyranoside + beta-D-glucose
   note: natural substrates
   ids: BRENDA BS390229
- mannosyl-oligosaccharide alpha-1,3-glucosidase (EC 3.2.1.207): GlcMan9GlcNAc2-[protein] + H2O = Man9GlcNAc2-[protein] + beta-D-glucopyranose
   note: natural substrates
   ids: BRENDA BR52371
- beta-glucosidase (EC 3.2.1.21): glucogitoroside + H2O = gitoroside + beta-D-glucose
   note: natural substrates
   ids: BRENDA BS370966
- beta-glucosidase (EC 3.2.1.21): hesperetin 7-O-beta-glucopyranoside + H2O = hesperetin + beta-D-glucose
   note: natural substrates
   ids: BRENDA BS370983
- beta-glucosidase (EC 3.2.1.21): (1-4)-beta-D-glucosyl-D-mannose + H2O = beta-D-glucose + D-mannose
   note: natural substrates
   ids: BRENDA BS370080
- beta-glucosidase (EC 3.2.1.21): beta-D-glucosyl-cellulose + H2O = cellulose + beta-D-glucose
   note: natural substrates, generic
   ids: BRENDA BS370888
- glycosylceramidase (EC 3.2.1.62): lactosylceramide + H2O = beta-D-glucose + galactosylceramide
   note: natural substrates, generic
   ids: BRENDA BS140066
- beta-glucosidase (EC 3.2.1.21); Pyrococcus horikoshii beta-glycosidase (EC 3.2.1.B40): n-decyl beta-D-glucoside + H2O = beta-D-glucose + n-decanol
   note: natural substrates
   ids: BRENDA BS370086
- glycosylceramidase (EC 3.2.1.62): a flavonoid-O-beta-D-glucoside + H2O = a flavonoid + beta-D-glucose
   note: natural substrates, generic
   ids: BRENDA BR53432
- beta-glucosidase (EC 3.2.1.21): eriodicytol-7-beta-D-glucopyranoside + H2O = eriodicytol + beta-D-glucose
   note: natural substrates
   ids: BRENDA BS370946
- beta-glucosidase (EC 3.2.1.21): podophyllotoxin-4-O-beta-D-glucopyranoside + H2O = podophyllotoxin + beta-D-glucose
   note: natural substrates
   ids: BRENDA BS371107
- beta-apiosyl-beta-glucosidase (EC 3.2.1.161); beta-glucosidase (EC 3.2.1.21): dalcochinin-8'-O-beta-D-glucopyranoside + H2O = dalcochinin + beta-D-glucopyranose
   note: natural substrates
   ids: BRENDA BS378662
- beta-glucosidase (EC 3.2.1.21): avenacoside + H2O = C26-desgluco-avenacosides + beta-D-glucose
   note: natural substrates, generic
   ids: BRENDA BS380559
- beta-glucosidase (EC 3.2.1.21): (1-4)-beta-D-glucosyl-D-mannobiose + H2O = beta-D-glucose + D-mannobiose
   note: natural substrates
   ids: BRENDA BS370081
- beta-glucosidase (EC 3.2.1.21): 3-O-beta-cellotriosyl-D-glucose + H2O = beta-D-glucose + D-cellotriose
   note: natural substrates
   ids: BRENDA BS370078
- beta-glucosidase (EC 3.2.1.21): glucosyl ceramide + H2O = sphingosine + fatty acid + beta-D-glucose
   note: natural substrates, generic
   ids: BRENDA BS370084
- beta-glucosidase (EC 3.2.1.21): piceid + H2O = resveratrol + beta-D-glucose
   note: natural substrates
   ids: BRENDA BS390289
- glucan endo-1,3-beta-D-glucosidase (EC 3.2.1.39): laminarioligosaccharide + H2O = laminaribiose + beta-D-glucose
   note: natural substrates, generic, polymer
   ids: BRENDA BS410885
- beta-glucosidase (EC 3.2.1.21): Glc3Man9GlcNAc2 + H2O = Glc2Man9GlcNAc2 + beta-D-glucose
   note: natural substrates
   ids: BRENDA BS370085
- beta-glucosidase (EC 3.2.1.21): digitoxigenin cellobioside + 2 H2O = digitoxigenin + 2 beta-D-glucose
   note: natural substrates
   ids: BRENDA BS370932
- beta-glucosidase (EC 3.2.1.21): glucoquinovosidodigitoxigenin + H2O = quinovosidodigitoxigenin + beta-D-glucose
   note: natural substrates
   ids: BRENDA BS370964
- beta-glucosidase (EC 3.2.1.21): hesperitin-dihydrochalcon 7-O-beta-D-glucopyranoside + H2O = hesperitin-dihydrochalcon + beta-D-glucose
   note: natural substrates
   ids: BRENDA BS370982
- beta-glucosidase (EC 3.2.1.21): ginsenoside Rb1 + 3 H2O = (3beta,5xi,6alpha,12beta,13xi)-3,6,12-trihydroxydammar-24-en-20-yl beta-D-glucopyranoside + 3 beta-D-glucose
   note: natural substrates
   ids: BRENDA BS390226
- beta-glucosidase (EC 3.2.1.21): cyanidin-3-O-beta-D-glucoside + H2O = cyanidin + beta-D-glucose
   note: natural substrates
   ids: BRENDA BS390195
- glucan 1,4-alpha-glucosidase (EC 3.2.1.3): (alpha-D-glucopyranosyl-(1-4))n-alpha-D-glucopyranose + H2O = (alpha-D-glucopyranosyl-(1-4))n-1-alpha-D-glucopyranose + beta-D-glucopyranose
   note: natural substrates, polymer
   ids: BRENDA BR15992
- glucan 1,4-beta-glucosidase (EC 3.2.1.74): (Glcbeta(1-4))r + H2O = (Glcbeta(1-4))r-1 + beta-D-glucopyranose
   note: natural substrates, generic
   ids: BRENDA BR16024
- beta-glucosidase (EC 3.2.1.21): glucovanillin + H2O = vanillin + beta-D-glucose
   note: natural substrates
   ids: BRENDA BS370968
- glycosylceramidase (EC 3.2.1.62): 3'-fucosyllactose + H2O = beta-D-glucose + 3-O-(6-deoxy-alpha-L-galactopyranosyl)-beta-D-galactopyranose
   note: natural substrates
   ids: BRENDA BS140071
- beta-glucosidase (EC 3.2.1.21): plumieride coumarate beta-D-glucoside + H2O = 13-O-coumarylplumieride + beta-D-glucose
   note: natural substrates
   ids: BRENDA BS390291
- L-iduronidase (EC 3.2.1.76): O-(alpha-L-iduronic acid)-(1-4)-D-O-(alpha glucosamine 6-sulfate)-(1-4)-L-O-(alpha-L-iduronic acid)-D-O-2,5-anhydro-mannitol 6-sulfate + H2O = D-O-(alpha glucosamine 6-sulfate)-(1-4)-L-O-(alpha-L-iduronic acid)-D-O-2,5-anhydro-mannitol 6-sulfate + alpha-L-iduronic acid
   note: natural substrates
   ids: BRENDA BR19218
- ginsenosidase type I (EC 3.2.1.193): ginsenoside Rb3 + H2O = ginsenoside C-K + 2 D-glucose + xylose
   note: natural substrates
   ids: BRENDA BS448627
- ginsenosidase type II (EC 3.2.1.B23): ginsenoside Rb3 + H2O = ginsenoside Rg3 + D-glucose + D-xylose
   note: natural substrates
   ids: BRENDA BS448628
- ginsenosidase type I (EC 3.2.1.193): ginsenoside Rb3 + H2O = compound Mx1 + D-glucose
   note: natural substrates
   ids: BRENDA BS448626
- beta-glucosidase (EC 3.2.1.21): ginsenoside Rb3 + H2O = 20-O-beta -D-xylopyranosyl-1,6-beta-D-glucopyranosyl-20(S)-protopanaxadiol + beta-D-glucose
   note: natural substrates
   ids: BRENDA BS390228
- ginsenosidase type II (EC 3.2.1.B23): ginsenoside Rb2 + H2O = ginsenoside Rd + L-arabinofuranose
   note: natural substrates
   ids: BRENDA BS448623
- ginsenosidase type I (EC 3.2.1.193): ginsenoside Rb2 + H2O = compound O + D-glucose
   note: natural substrates
   ids: BRENDA BS448619
- ginsenosidase type I (EC 3.2.1.193): ginsenoside Rb2 + H2O = ginsenoside C-K + 2 D-glucose + L-arabinofuranose
   note: natural substrates
   ids: BRENDA BS448620
- ginsenosidase type I (EC 3.2.1.193): ginsenoside Rb2 + H2O = ginsenoside Rh2 + 2 D-glucose + L-arabinopyranose
   note: natural substrates
   ids: BRENDA BS448625
- ginsenosidase type I (EC 3.2.1.193); ginsenosidase type II (EC 3.2.1.B23): ginsenoside Rb2 + H2O = ginsenoside Rg3 + D-glucose + L-arabinopyranose
   note: natural substrates
   ids: BRENDA BS448624
- ginsenosidase type I (EC 3.2.1.193): ginsenoside Rb2 + H2O = ginsenoside F2 + D-glucose + L-arabinopyranose
   note: natural substrates
   ids: BRENDA BS423600
- beta-glucosidase (EC 3.2.1.21): ginsenoside Rb2 + 2 H2O = (3beta,5xi,6alpha,12beta,13xi)-3,6,12-trihydroxydammar-24-en-20-yl 6-O-alpha-L-arabinopyranosyl-beta-D-glucopyranoside + 2 beta-D-glucose
   note: natural substrates
   ids: BRENDA BS390227
- glucan 1,4-alpha-glucosidase (EC 3.2.1.3): maltotriose + 2 H2O = 3 beta-D-glucose
   note: natural substrates
   ids: BRENDA BS371036
- beta-glucosidase (EC 3.2.1.21): celloheptaose + 6 H2O  = 7 beta-D-glucose
   note: natural substrates
   ids: BRENDA BR32610
- glucan 1,4-alpha-glucosidase (EC 3.2.1.3): glycogen + 3 H2O = 4 beta-D-glucose
   note: natural substrates, generic
   ids: BRENDA BS370973
- glucan 1,4-alpha-glucosidase (EC 3.2.1.3): maltooligosaccharide + H2O = beta-D-glucose
   note: natural substrates, polymer
   ids: BRENDA BS371034
- beta-glucosidase (EC 3.2.1.21): laminariheptaose + 6 H2O = 7 beta-D-glucose
   note: natural substrates
   ids: BRENDA BS370070
- licheninase (EC 3.2.1.73): beta-D-glucopyranosyl-(1-3)-beta-D-glucopyranosyl-(1-3)-beta-D-glucopyranosyl-(1-4)-beta-D-glucopyranosyl-(1-3)-beta-D-glucopyranose + 4 H2O = 5 beta-D-glucopyranose
   note: natural substrates
   ids: BRENDA BR19217
- endo-alpha-N-acetylgalactosaminidase (EC 3.2.1.97): 3-O-beta-D-galactosyl-N-acetyl-alpha-D-galactosaminyl-L-serine-[protein] + H2O = 3-O-beta-D-galactosyl-N-acetyl-alpha-D-galactosamine + L-serine-[protein]
   note: natural substrates
   ids: BRENDA BS380610
- endo-alpha-N-acetylgalactosaminidase (EC 3.2.1.97): 3-O-beta-D-galactosyl-N-acetyl-alpha-D-galactosaminyl-L-threonine-[protein] + H2O = 3-O-beta-D-galactosyl-N-acetyl-alpha-D-galactosamine + L-threonine-[protein]
   note: natural substrates
   ids: BRENDA BS380611
- endo-polygalacturonase (EC 3.2.1.15); alpha-L-rhamnosidase (EC 3.2.1.40); galacturonan 1,4-alpha-galacturonidase (EC 3.2.1.67): polygalacturonic acid + H2O = galacturonic acid
   note: natural substrates, polymer
   ids: BRENDA BS393279
- lacto-N-biosidase (EC 3.2.1.140): D-Gal-(1,3)-beta-GlcNAc-(1,3)-beta-D-Gal-(1,4)-D-Glc + H2O = lactose + D-galactosyl-beta-1,3-N-acetyl-D-glucosamine
   note: natural substrates
   ids: BRENDA BS402571
- ginsenosidase type III (EC 3.2.1.191); ginsenosidase type II (EC 3.2.1.B23): ginsenoside G75 + H2O = ginsenoside C-K + D-glucose
   note: natural substrates
   ids: BRENDA BS448609
- chitosanase (EC 3.2.1.132); chitinase (EC 3.2.1.14): chitopentaose + H2O = chitobiose + chitotriose
   note: natural substrates
   ids: BRENDA BR36954
- iota-carrageenase (EC 3.2.1.157): iota-carrageenan + H2O = iota-carrahexaose + iota-carratetraose + iota-carrabiose
   note: natural substrates, generic
   ids: BRENDA BS448712
- alpha-mannosidase (EC 3.2.1.24): alpha-D-Man-(1-2)-alpha-D-Man-(1-2)-alpha-D-Man-(1-3)-[alpha-D-Man-(1-2)-alpha-D-Man-(1-3)-[alpha-D-Man-(1-2)-alpha-D-Man-(1-6)]-alpha-D-Man-(1-6)]-beta-D-Man-(1-4)-beta-D-GlcNAc + 6 H2O = 6 alpha-D-mannopyranose + alpha-D-Man-(1-6)-[alpha-D-Man-(1-3)]-beta-D-Man-(1-4)-beta-D-GlcNAc
   note: natural substrates
   ids: BRENDA BS94080
- alpha-mannosidase (EC 3.2.1.24): alpha-D-Man-(1-2)-alpha-D-Man-(1-2)-alpha-D-Man-(1-3)-[alpha-D-Man-(1-6)-[alpha-D-Man-(1-2)-alpha-D-Man-(1-3)]-alpha-D-Man-(1-6)]-beta-D-Man-(1-4)-beta-D-GlcNAc + H2O = alpha-D-Man-(1-6)-[alpha-D-Man-(1-3)]-beta-D-Man-(1-4)-beta-D-GlcNAc + alpha-D-Man-(1-3)-[alpha-D-Man-(1-6)]-alpha-D-Man-(1-6)-beta-D-Man
   note: natural substrates
   ids: BRENDA BS94090
- alpha-L-fucosidase (EC 3.2.1.51): Gal-beta-(1-4)[Fuc-alpha-(1-3)]-Glc + H2O = Gal-beta-(1-4)-Glc + alpha-L-fucose
   note: natural substrates
   ids: BRENDA BS139988
- protein O-GlcNAcase (EC 3.2.1.169): [protein]-3-O-(N-acetyl-beta-D-glucosaminyl)-L-theronine + H2O = [protein]-L-threonine + N-acetyl-D-glucosamine
   note: natural substrates
   ids: BRENDA BR49372
- non-reducing end alpha-L-arabinofuranosidase (EC 3.2.1.55): alpha-L-arabinofuranosyl-1,4-alpha-D-xylopyranoside + H2O = L-arabinofuranose + D-xylopyranose
   note: natural substrates
   ids: BRENDA BS410716